6-Hydroxyhexan-6-olide (cpd02076) in ModelSEED biochemistry

formula C6H10O3, charge 0, mass 130.0; SMILES O=C1CCCCC(O)O1; InChIKey FXIBGWAZMBWMLW-UHFFFAOYSA-N

Synonyms: 6-Hydroxy-6-hexanolactone; 7-hydroxyoxepan-2-one

KEGG C03241; MetaCyc 6-HYDROXYHEXAN-6-OLIDE; ChEBI 17075

Formed in:
- NADPH + O2 + H+ + 2-Hydroxycyclohexan-1-one => H2O + NADP + 6-Hydroxyhexan-6-olide (rxn02349, EC 1.14.13.66)
Consumed in:
- 6-Hydroxyhexan-6-olide => H+ + 6-Oxohexanoate (rxn12004)